SMIM15 (Homo sapiens): relations recorded in Comparative Toxicogenomics Database
This database curates links between chemicals and genes. Its gene-to-gene pairs are inferred by rule, often only because both genes are linked to the same chemical, so the cited papers may not show a direct effect.

SMIM15 has its state changed by AQP7 [PMID 11972053, 32406909]; AQP9 [PMID 11972053, 19341753, 32406909]; AS3MT [PMID 28537708, 32406909]; CTSL [PMID 23968587, 32406909]; GSTO1 [PMID 16930657, 32406909]; PNP [PMID 12928150, 19248796, 32406909]; SLCO1B1 [PMID 16479312, 32406909].
SMIM15 is affected by Resveratrol [PMID 23557933]; arsenite(3-) [PMID 32406909]; benzo[a]pyrene [PMID 27901495]; carbamazepine [PMID 25979313]; dicrotophos [PMID 28302478]; ketoconazole [PMID 36621641]; picoxystrobin [PMID 33512557]; sodium arsenite [PMID 29319823]; trichostatin A [PMID 28542535]; valproic acid [PMID 25979313].
SMIM15 is in a complex with G3BP1.